RSK-2
Mus musculus, Phospho.ELM

Substrates and sites (1):
- Atf4 (activating transcription factor 4): S251 PPDNLPSPGGSRGSPRPKPYD; PMID 15109498
